oligomeric urushiol biosynthesis

Source: MetaCyc pathway diagram

Processes:
1. 2 urushiol + O2 => H2O + dimeric urushiol peroxide
   catalysed by: lacquer laccase; laccase; L2 laccase; L1 laccase
2. O2 + 2 urushiol + A(H2) => A + 8'-(3,4-dihydroxy-5-alkenyl)phenyl-3-[9'E,11'E,13'Z-pentadecatrienyl]catechol + 2 H2O
   catalysed by: lacquer laccase; L2 laccase; laccase; L1 laccase

Identifier: PWY-5787
